sulfopyruvate decarboxylase
Rhea reaction RHEA:20948

Enzyme classification: EC 4.1.1.79, sulfopyruvate decarboxylase
Equation: 3-sulfopyruvate + H(+) = sulfoacetaldehyde + CO2
Participants:
- 3-sulfopyruvate [3-sulfonatopyruvate(2−)]: CHEBI:57940; formula C3H2O6S, charge -2; SMILES O=C([O-])C(=O)CS(=O)(=O)[O-]
- H(+) [hydron]: CHEBI:15378; formula H, charge 1; SMILES [H+]
- sulfoacetaldehyde [sulfonatoacetaldehyde]: CHEBI:58246; formula C2H3O4S, charge -1; SMILES O=CCS(=O)(=O)[O-]
- CO2 [carbon dioxide]: CHEBI:16526; formula CO2, charge 0; SMILES O=C=O
Reaction SMILES (left to right): O=C([O-])C(=O)CS(=O)(=O)[O-].[H+]>>[H]C(=O)CS(=O)(=O)[O-].O=C=O
Status: approved, chemically balanced.
Gene Ontology function: GO:0050545 sulfopyruvate decarboxylase activity
Cross-references: MetaCyc R231-RXN; KEGG R05774
Specific form of: a 2-oxocarboxylate + H(+) = an aldehyde + CO2 (RHEA:11628)

Enzymes curated in Swiss-Prot (7 proteins, 4 organisms):
- Methanocaldococcus jannaschii (strain ATCC 43067 / DSM 2661 / JAL-1 / JCM 10045 / NBRC 100440) (Methanococcus jannaschii): comD, Sulfopyruvate decarboxylase subunit alpha (P58415; experimental; PMID:10940029); comE, Sulfopyruvate decarboxylase subunit beta (P58416; experimental; PMID:10940029)
- Methanosarcina acetivorans (strain ATCC 35395 / DSM 2834 / JCM 12185 / C2A): comDE, Sulfopyruvate decarboxylase (Q8TKU6; experimental; PMID:19761441)
- Methanococcus maripaludis (strain DSM 14266 / JCM 13030 / NBRC 101832 / S2 / LL): comE, Sulfopyruvate decarboxylase subunit beta (Q6LWM0; curator inference; PMID:24151448); comD, Sulfopyruvate decarboxylase subunit alpha (Q6M060; by similarity)
- Methanothermobacter thermautotrophicus (strain ATCC 29096 / DSM 1053 / JCM 10044 / NBRC 100330 / Delta H) (Methanobacterium thermoautotrophicum): comD, Sulfopyruvate decarboxylase subunit alpha (O27274; by similarity); comE, Sulfopyruvate decarboxylase subunit beta (O27275; by similarity)

Literature: PMID:10940029
